Pathway figure: Mechanism underlying oxeiptosis
Paper: Diversity and complexity of cell death: a historical review. Wonyoung Park, et al. Exp Mol Med. 2023 Aug;55(8):1573-1594. PMC10474147, F14
Text mining of the figure suggests these Homo sapiens genes: KEAP1, PGAM5, AIFM1

Caption: This figure illustrates the key features of oxeiptosis. Oxeiptosis is activated in response to oxidative stress induced by ROS or ROS-generating agents, such as viral pathogens. The KEAP1/PGAM5/AIFM1 signaling pathway plays a central role in oxeiptosis, in which AIFM1 is dephosphorylated under oxidative stress conditions via the regulatory action of PGAM5. Dephosphorylated AIFM1 is translocated from mitochondria to the nucleus, leading to chromatin condensation and DNA fragmentation, ultimately resulting in cell death.
